4-(5-benzo(1,3)dioxol-5-yl-4-pyridin-2-yl-1H-imidazol-2-yl)benzamide (part 94 of 119)
Homo sapiens, Comparative Toxicogenomics Database, MeSH C459179

- [NOG protein co-treated with Phenylmercuric Acetate co-treated with dorsomorphin co-treated with 4-(5-benzo(1,3)dioxol-5-yl-4-pyridin-2-yl-1H-imidazol-2-yl)benzamide] results in increased expression of OTUD7B mRNA (PMID 27188386)
- [NOG protein co-treated with Phenylmercuric Acetate co-treated with dorsomorphin co-treated with 4-(5-benzo(1,3)dioxol-5-yl-4-pyridin-2-yl-1H-imidazol-2-yl)benzamide] results in increased expression of OVOL1 mRNA (PMID 27188386)
- [NOG protein co-treated with Phenylmercuric Acetate co-treated with dorsomorphin co-treated with 4-(5-benzo(1,3)dioxol-5-yl-4-pyridin-2-yl-1H-imidazol-2-yl)benzamide] results in increased expression of OVOL2 mRNA (PMID 27188386)
- [NOG protein co-treated with Phenylmercuric Acetate co-treated with dorsomorphin co-treated with 4-(5-benzo(1,3)dioxol-5-yl-4-pyridin-2-yl-1H-imidazol-2-yl)benzamide] results in increased expression of P3H2 mRNA (PMID 27188386)
- [NOG protein co-treated with Phenylmercuric Acetate co-treated with dorsomorphin co-treated with 4-(5-benzo(1,3)dioxol-5-yl-4-pyridin-2-yl-1H-imidazol-2-yl)benzamide] results in increased expression of P4HA2 mRNA (PMID 27188386)
- [NOG protein co-treated with Phenylmercuric Acetate co-treated with dorsomorphin co-treated with 4-(5-benzo(1,3)dioxol-5-yl-4-pyridin-2-yl-1H-imidazol-2-yl)benzamide] results in increased expression of PABPC5 mRNA (PMID 27188386)
- [NOG protein co-treated with Phenylmercuric Acetate co-treated with dorsomorphin co-treated with 4-(5-benzo(1,3)dioxol-5-yl-4-pyridin-2-yl-1H-imidazol-2-yl)benzamide] results in increased expression of PAG1 mRNA (PMID 27188386)
- [NOG protein co-treated with Phenylmercuric Acetate co-treated with dorsomorphin co-treated with 4-(5-benzo(1,3)dioxol-5-yl-4-pyridin-2-yl-1H-imidazol-2-yl)benzamide] results in increased expression of PAGE4 mRNA (PMID 27188386)
- [NOG protein co-treated with Phenylmercuric Acetate co-treated with dorsomorphin co-treated with 4-(5-benzo(1,3)dioxol-5-yl-4-pyridin-2-yl-1H-imidazol-2-yl)benzamide] results in increased expression of PAK6 mRNA (PMID 27188386)
- [NOG protein co-treated with Phenylmercuric Acetate co-treated with dorsomorphin co-treated with 4-(5-benzo(1,3)dioxol-5-yl-4-pyridin-2-yl-1H-imidazol-2-yl)benzamide] results in increased expression of PALLD mRNA (PMID 27188386)
- [NOG protein co-treated with Phenylmercuric Acetate co-treated with dorsomorphin co-treated with 4-(5-benzo(1,3)dioxol-5-yl-4-pyridin-2-yl-1H-imidazol-2-yl)benzamide] results in increased expression of PANX2 mRNA (PMID 27188386)
- [NOG protein co-treated with Phenylmercuric Acetate co-treated with dorsomorphin co-treated with 4-(5-benzo(1,3)dioxol-5-yl-4-pyridin-2-yl-1H-imidazol-2-yl)benzamide] results in increased expression of PAPPA mRNA (PMID 27188386)
- [NOG protein co-treated with Phenylmercuric Acetate co-treated with dorsomorphin co-treated with 4-(5-benzo(1,3)dioxol-5-yl-4-pyridin-2-yl-1H-imidazol-2-yl)benzamide] results in increased expression of PARM1 mRNA (PMID 27188386)
- [NOG protein co-treated with Phenylmercuric Acetate co-treated with dorsomorphin co-treated with 4-(5-benzo(1,3)dioxol-5-yl-4-pyridin-2-yl-1H-imidazol-2-yl)benzamide] results in increased expression of PARP9 mRNA (PMID 27188386)
- [NOG protein co-treated with Phenylmercuric Acetate co-treated with dorsomorphin co-treated with 4-(5-benzo(1,3)dioxol-5-yl-4-pyridin-2-yl-1H-imidazol-2-yl)benzamide] results in increased expression of PARVA mRNA (PMID 27188386)
- [NOG protein co-treated with Phenylmercuric Acetate co-treated with dorsomorphin co-treated with 4-(5-benzo(1,3)dioxol-5-yl-4-pyridin-2-yl-1H-imidazol-2-yl)benzamide] results in increased expression of PATJ mRNA (PMID 27188386)
- [NOG protein co-treated with Phenylmercuric Acetate co-treated with dorsomorphin co-treated with 4-(5-benzo(1,3)dioxol-5-yl-4-pyridin-2-yl-1H-imidazol-2-yl)benzamide] results in increased expression of PAWR mRNA (PMID 27188386)
- [NOG protein co-treated with Phenylmercuric Acetate co-treated with dorsomorphin co-treated with 4-(5-benzo(1,3)dioxol-5-yl-4-pyridin-2-yl-1H-imidazol-2-yl)benzamide] results in increased expression of PAX3 mRNA (PMID 27188386)
- [NOG protein co-treated with Phenylmercuric Acetate co-treated with dorsomorphin co-treated with 4-(5-benzo(1,3)dioxol-5-yl-4-pyridin-2-yl-1H-imidazol-2-yl)benzamide] results in increased expression of PCBP2 mRNA (PMID 27188386)
- [NOG protein co-treated with Phenylmercuric Acetate co-treated with dorsomorphin co-treated with 4-(5-benzo(1,3)dioxol-5-yl-4-pyridin-2-yl-1H-imidazol-2-yl)benzamide] results in increased expression of PCDH10 mRNA (PMID 27188386)
- [NOG protein co-treated with Phenylmercuric Acetate co-treated with dorsomorphin co-treated with 4-(5-benzo(1,3)dioxol-5-yl-4-pyridin-2-yl-1H-imidazol-2-yl)benzamide] results in increased expression of PCDH20 mRNA (PMID 27188386)
- [NOG protein co-treated with Phenylmercuric Acetate co-treated with dorsomorphin co-treated with 4-(5-benzo(1,3)dioxol-5-yl-4-pyridin-2-yl-1H-imidazol-2-yl)benzamide] results in increased expression of PCDH7 mRNA (PMID 27188386)
- [NOG protein co-treated with Phenylmercuric Acetate co-treated with dorsomorphin co-treated with 4-(5-benzo(1,3)dioxol-5-yl-4-pyridin-2-yl-1H-imidazol-2-yl)benzamide] results in increased expression of PCDH9 mRNA (PMID 27188386)
- [NOG protein co-treated with Phenylmercuric Acetate co-treated with dorsomorphin co-treated with 4-(5-benzo(1,3)dioxol-5-yl-4-pyridin-2-yl-1H-imidazol-2-yl)benzamide] results in increased expression of PCGF5 mRNA (PMID 27188386)
- [NOG protein co-treated with Phenylmercuric Acetate co-treated with dorsomorphin co-treated with 4-(5-benzo(1,3)dioxol-5-yl-4-pyridin-2-yl-1H-imidazol-2-yl)benzamide] results in increased expression of PCLO mRNA (PMID 27188386)
- [NOG protein co-treated with Phenylmercuric Acetate co-treated with dorsomorphin co-treated with 4-(5-benzo(1,3)dioxol-5-yl-4-pyridin-2-yl-1H-imidazol-2-yl)benzamide] results in increased expression of PDE1A mRNA (PMID 27188386)
- [NOG protein co-treated with Phenylmercuric Acetate co-treated with dorsomorphin co-treated with 4-(5-benzo(1,3)dioxol-5-yl-4-pyridin-2-yl-1H-imidazol-2-yl)benzamide] results in increased expression of PDE3A mRNA (PMID 27188386)
- [NOG protein co-treated with Phenylmercuric Acetate co-treated with dorsomorphin co-treated with 4-(5-benzo(1,3)dioxol-5-yl-4-pyridin-2-yl-1H-imidazol-2-yl)benzamide] results in increased expression of PDE4B mRNA (PMID 27188386)
- [NOG protein co-treated with Phenylmercuric Acetate co-treated with dorsomorphin co-treated with 4-(5-benzo(1,3)dioxol-5-yl-4-pyridin-2-yl-1H-imidazol-2-yl)benzamide] results in increased expression of PDE4DIP mRNA (PMID 27188386)
- [NOG protein co-treated with Phenylmercuric Acetate co-treated with dorsomorphin co-treated with 4-(5-benzo(1,3)dioxol-5-yl-4-pyridin-2-yl-1H-imidazol-2-yl)benzamide] results in increased expression of PDE4D mRNA (PMID 27188386)
- [NOG protein co-treated with Phenylmercuric Acetate co-treated with dorsomorphin co-treated with 4-(5-benzo(1,3)dioxol-5-yl-4-pyridin-2-yl-1H-imidazol-2-yl)benzamide] results in increased expression of PDGFB mRNA (PMID 27188386)
- [NOG protein co-treated with Phenylmercuric Acetate co-treated with dorsomorphin co-treated with 4-(5-benzo(1,3)dioxol-5-yl-4-pyridin-2-yl-1H-imidazol-2-yl)benzamide] results in increased expression of PDGFC mRNA (PMID 27188386)
- [NOG protein co-treated with Phenylmercuric Acetate co-treated with dorsomorphin co-treated with 4-(5-benzo(1,3)dioxol-5-yl-4-pyridin-2-yl-1H-imidazol-2-yl)benzamide] results in increased expression of PDGFRA mRNA (PMID 27188386)
- [NOG protein co-treated with Phenylmercuric Acetate co-treated with dorsomorphin co-treated with 4-(5-benzo(1,3)dioxol-5-yl-4-pyridin-2-yl-1H-imidazol-2-yl)benzamide] results in increased expression of PDIA5 mRNA (PMID 27188386)
- [NOG protein co-treated with Phenylmercuric Acetate co-treated with dorsomorphin co-treated with 4-(5-benzo(1,3)dioxol-5-yl-4-pyridin-2-yl-1H-imidazol-2-yl)benzamide] results in increased expression of PDLIM1 mRNA (PMID 27188386)
- [NOG protein co-treated with Phenylmercuric Acetate co-treated with dorsomorphin co-treated with 4-(5-benzo(1,3)dioxol-5-yl-4-pyridin-2-yl-1H-imidazol-2-yl)benzamide] results in increased expression of PDLIM3 mRNA (PMID 27188386)
- [NOG protein co-treated with Phenylmercuric Acetate co-treated with dorsomorphin co-treated with 4-(5-benzo(1,3)dioxol-5-yl-4-pyridin-2-yl-1H-imidazol-2-yl)benzamide] results in increased expression of PDPN mRNA (PMID 27188386)
- [NOG protein co-treated with Phenylmercuric Acetate co-treated with dorsomorphin co-treated with 4-(5-benzo(1,3)dioxol-5-yl-4-pyridin-2-yl-1H-imidazol-2-yl)benzamide] results in increased expression of PEA15 mRNA (PMID 27188386)
- [NOG protein co-treated with Phenylmercuric Acetate co-treated with dorsomorphin co-treated with 4-(5-benzo(1,3)dioxol-5-yl-4-pyridin-2-yl-1H-imidazol-2-yl)benzamide] results in increased expression of PEAR1 mRNA (PMID 27188386)
- [NOG protein co-treated with Phenylmercuric Acetate co-treated with dorsomorphin co-treated with 4-(5-benzo(1,3)dioxol-5-yl-4-pyridin-2-yl-1H-imidazol-2-yl)benzamide] results in increased expression of PELI1 mRNA (PMID 27188386)
- [NOG protein co-treated with Phenylmercuric Acetate co-treated with dorsomorphin co-treated with 4-(5-benzo(1,3)dioxol-5-yl-4-pyridin-2-yl-1H-imidazol-2-yl)benzamide] results in increased expression of PELO mRNA (PMID 27188386)
- [NOG protein co-treated with Phenylmercuric Acetate co-treated with dorsomorphin co-treated with 4-(5-benzo(1,3)dioxol-5-yl-4-pyridin-2-yl-1H-imidazol-2-yl)benzamide] results in increased expression of PERP mRNA (PMID 27188386)
- [NOG protein co-treated with Phenylmercuric Acetate co-treated with dorsomorphin co-treated with 4-(5-benzo(1,3)dioxol-5-yl-4-pyridin-2-yl-1H-imidazol-2-yl)benzamide] results in increased expression of PFKP mRNA (PMID 27188386)
- [NOG protein co-treated with Phenylmercuric Acetate co-treated with dorsomorphin co-treated with 4-(5-benzo(1,3)dioxol-5-yl-4-pyridin-2-yl-1H-imidazol-2-yl)benzamide] results in increased expression of PGCKA1 mRNA (PMID 27188386)
- [NOG protein co-treated with Phenylmercuric Acetate co-treated with dorsomorphin co-treated with 4-(5-benzo(1,3)dioxol-5-yl-4-pyridin-2-yl-1H-imidazol-2-yl)benzamide] results in increased expression of PGM2 mRNA (PMID 27188386)
- [NOG protein co-treated with Phenylmercuric Acetate co-treated with dorsomorphin co-treated with 4-(5-benzo(1,3)dioxol-5-yl-4-pyridin-2-yl-1H-imidazol-2-yl)benzamide] results in increased expression of PHACTR2 mRNA (PMID 27188386)
- [NOG protein co-treated with Phenylmercuric Acetate co-treated with dorsomorphin co-treated with 4-(5-benzo(1,3)dioxol-5-yl-4-pyridin-2-yl-1H-imidazol-2-yl)benzamide] results in increased expression of PHLDA1 mRNA (PMID 27188386)
- [NOG protein co-treated with Phenylmercuric Acetate co-treated with dorsomorphin co-treated with 4-(5-benzo(1,3)dioxol-5-yl-4-pyridin-2-yl-1H-imidazol-2-yl)benzamide] results in increased expression of PHLDA2 mRNA (PMID 27188386)
- [NOG protein co-treated with Phenylmercuric Acetate co-treated with dorsomorphin co-treated with 4-(5-benzo(1,3)dioxol-5-yl-4-pyridin-2-yl-1H-imidazol-2-yl)benzamide] results in increased expression of PHLDA3 mRNA (PMID 27188386)
- [NOG protein co-treated with Phenylmercuric Acetate co-treated with dorsomorphin co-treated with 4-(5-benzo(1,3)dioxol-5-yl-4-pyridin-2-yl-1H-imidazol-2-yl)benzamide] results in increased expression of PI15 mRNA (PMID 27188386)
- [NOG protein co-treated with Phenylmercuric Acetate co-treated with dorsomorphin co-treated with 4-(5-benzo(1,3)dioxol-5-yl-4-pyridin-2-yl-1H-imidazol-2-yl)benzamide] results in increased expression of PIDD1 mRNA (PMID 27188386)
- [NOG protein co-treated with Phenylmercuric Acetate co-treated with dorsomorphin co-treated with 4-(5-benzo(1,3)dioxol-5-yl-4-pyridin-2-yl-1H-imidazol-2-yl)benzamide] results in increased expression of PIEZO2 mRNA (PMID 27188386)
- [NOG protein co-treated with Phenylmercuric Acetate co-treated with dorsomorphin co-treated with 4-(5-benzo(1,3)dioxol-5-yl-4-pyridin-2-yl-1H-imidazol-2-yl)benzamide] results in increased expression of PIK3C2A mRNA (PMID 27188386)
- [NOG protein co-treated with Phenylmercuric Acetate co-treated with dorsomorphin co-treated with 4-(5-benzo(1,3)dioxol-5-yl-4-pyridin-2-yl-1H-imidazol-2-yl)benzamide] results in increased expression of PIP4P2 mRNA (PMID 27188386)
- [NOG protein co-treated with Phenylmercuric Acetate co-treated with dorsomorphin co-treated with 4-(5-benzo(1,3)dioxol-5-yl-4-pyridin-2-yl-1H-imidazol-2-yl)benzamide] results in increased expression of PIR mRNA (PMID 27188386)
- [NOG protein co-treated with Phenylmercuric Acetate co-treated with dorsomorphin co-treated with 4-(5-benzo(1,3)dioxol-5-yl-4-pyridin-2-yl-1H-imidazol-2-yl)benzamide] results in increased expression of PITX2 mRNA (PMID 27188386)
- [NOG protein co-treated with Phenylmercuric Acetate co-treated with dorsomorphin co-treated with 4-(5-benzo(1,3)dioxol-5-yl-4-pyridin-2-yl-1H-imidazol-2-yl)benzamide] results in increased expression of PKD1L2 mRNA (PMID 27188386)
- [NOG protein co-treated with Phenylmercuric Acetate co-treated with dorsomorphin co-treated with 4-(5-benzo(1,3)dioxol-5-yl-4-pyridin-2-yl-1H-imidazol-2-yl)benzamide] results in increased expression of PKM mRNA (PMID 27188386)
- [NOG protein co-treated with Phenylmercuric Acetate co-treated with dorsomorphin co-treated with 4-(5-benzo(1,3)dioxol-5-yl-4-pyridin-2-yl-1H-imidazol-2-yl)benzamide] results in increased expression of PKP2 mRNA (PMID 27188386)
- [NOG protein co-treated with Phenylmercuric Acetate co-treated with dorsomorphin co-treated with 4-(5-benzo(1,3)dioxol-5-yl-4-pyridin-2-yl-1H-imidazol-2-yl)benzamide] results in increased expression of PLA2G4A mRNA (PMID 27188386)
- [NOG protein co-treated with Phenylmercuric Acetate co-treated with dorsomorphin co-treated with 4-(5-benzo(1,3)dioxol-5-yl-4-pyridin-2-yl-1H-imidazol-2-yl)benzamide] results in increased expression of PLAC8 mRNA (PMID 27188386)
- [NOG protein co-treated with Phenylmercuric Acetate co-treated with dorsomorphin co-treated with 4-(5-benzo(1,3)dioxol-5-yl-4-pyridin-2-yl-1H-imidazol-2-yl)benzamide] results in increased expression of PLAGL1 mRNA (PMID 27188386)
- [NOG protein co-treated with Phenylmercuric Acetate co-treated with dorsomorphin co-treated with 4-(5-benzo(1,3)dioxol-5-yl-4-pyridin-2-yl-1H-imidazol-2-yl)benzamide] results in increased expression of PLAT mRNA (PMID 27188386)
- [NOG protein co-treated with Phenylmercuric Acetate co-treated with dorsomorphin co-treated with 4-(5-benzo(1,3)dioxol-5-yl-4-pyridin-2-yl-1H-imidazol-2-yl)benzamide] results in increased expression of PLAU mRNA (PMID 27188386)
- [NOG protein co-treated with Phenylmercuric Acetate co-treated with dorsomorphin co-treated with 4-(5-benzo(1,3)dioxol-5-yl-4-pyridin-2-yl-1H-imidazol-2-yl)benzamide] results in increased expression of PLCE1 mRNA (PMID 27188386)
- [NOG protein co-treated with Phenylmercuric Acetate co-treated with dorsomorphin co-treated with 4-(5-benzo(1,3)dioxol-5-yl-4-pyridin-2-yl-1H-imidazol-2-yl)benzamide] results in increased expression of PLCXD3 mRNA (PMID 27188386)
- [NOG protein co-treated with Phenylmercuric Acetate co-treated with dorsomorphin co-treated with 4-(5-benzo(1,3)dioxol-5-yl-4-pyridin-2-yl-1H-imidazol-2-yl)benzamide] results in increased expression of PLD1 mRNA (PMID 27188386)
- [NOG protein co-treated with Phenylmercuric Acetate co-treated with dorsomorphin co-treated with 4-(5-benzo(1,3)dioxol-5-yl-4-pyridin-2-yl-1H-imidazol-2-yl)benzamide] results in increased expression of PLD3 mRNA (PMID 27188386)
- [NOG protein co-treated with Phenylmercuric Acetate co-treated with dorsomorphin co-treated with 4-(5-benzo(1,3)dioxol-5-yl-4-pyridin-2-yl-1H-imidazol-2-yl)benzamide] results in increased expression of PLEKHA2 mRNA (PMID 27188386)
- [NOG protein co-treated with Phenylmercuric Acetate co-treated with dorsomorphin co-treated with 4-(5-benzo(1,3)dioxol-5-yl-4-pyridin-2-yl-1H-imidazol-2-yl)benzamide] results in increased expression of PLEKHA8 mRNA (PMID 27188386)
- [NOG protein co-treated with Phenylmercuric Acetate co-treated with dorsomorphin co-treated with 4-(5-benzo(1,3)dioxol-5-yl-4-pyridin-2-yl-1H-imidazol-2-yl)benzamide] results in increased expression of PLEKHG1 mRNA (PMID 27188386)
- [NOG protein co-treated with Phenylmercuric Acetate co-treated with dorsomorphin co-treated with 4-(5-benzo(1,3)dioxol-5-yl-4-pyridin-2-yl-1H-imidazol-2-yl)benzamide] results in increased expression of PLK2 mRNA (PMID 27188386)
- [NOG protein co-treated with Phenylmercuric Acetate co-treated with dorsomorphin co-treated with 4-(5-benzo(1,3)dioxol-5-yl-4-pyridin-2-yl-1H-imidazol-2-yl)benzamide] results in increased expression of PLOD2 mRNA (PMID 27188386)
- [NOG protein co-treated with Phenylmercuric Acetate co-treated with dorsomorphin co-treated with 4-(5-benzo(1,3)dioxol-5-yl-4-pyridin-2-yl-1H-imidazol-2-yl)benzamide] results in increased expression of PLS3 mRNA (PMID 27188386)
- [NOG protein co-treated with Phenylmercuric Acetate co-treated with dorsomorphin co-treated with 4-(5-benzo(1,3)dioxol-5-yl-4-pyridin-2-yl-1H-imidazol-2-yl)benzamide] results in increased expression of PLSCR1 mRNA (PMID 27188386)
- [NOG protein co-treated with Phenylmercuric Acetate co-treated with dorsomorphin co-treated with 4-(5-benzo(1,3)dioxol-5-yl-4-pyridin-2-yl-1H-imidazol-2-yl)benzamide] results in increased expression of PLXNA2 mRNA (PMID 27188386)
- [NOG protein co-treated with Phenylmercuric Acetate co-treated with dorsomorphin co-treated with 4-(5-benzo(1,3)dioxol-5-yl-4-pyridin-2-yl-1H-imidazol-2-yl)benzamide] results in increased expression of PMAIP1 mRNA (PMID 27188386)
- [NOG protein co-treated with Phenylmercuric Acetate co-treated with dorsomorphin co-treated with 4-(5-benzo(1,3)dioxol-5-yl-4-pyridin-2-yl-1H-imidazol-2-yl)benzamide] results in increased expression of PML mRNA (PMID 27188386)
- [NOG protein co-treated with Phenylmercuric Acetate co-treated with dorsomorphin co-treated with 4-(5-benzo(1,3)dioxol-5-yl-4-pyridin-2-yl-1H-imidazol-2-yl)benzamide] results in increased expression of POLH mRNA (PMID 27188386)
- [NOG protein co-treated with Phenylmercuric Acetate co-treated with dorsomorphin co-treated with 4-(5-benzo(1,3)dioxol-5-yl-4-pyridin-2-yl-1H-imidazol-2-yl)benzamide] results in increased expression of POSTN mRNA (PMID 27188386)
- [NOG protein co-treated with Phenylmercuric Acetate co-treated with dorsomorphin co-treated with 4-(5-benzo(1,3)dioxol-5-yl-4-pyridin-2-yl-1H-imidazol-2-yl)benzamide] results in increased expression of PPARA mRNA (PMID 27188386)
- [NOG protein co-treated with Phenylmercuric Acetate co-treated with dorsomorphin co-treated with 4-(5-benzo(1,3)dioxol-5-yl-4-pyridin-2-yl-1H-imidazol-2-yl)benzamide] results in increased expression of PPARGC1A mRNA (PMID 27188386)
- [NOG protein co-treated with Phenylmercuric Acetate co-treated with dorsomorphin co-treated with 4-(5-benzo(1,3)dioxol-5-yl-4-pyridin-2-yl-1H-imidazol-2-yl)benzamide] results in increased expression of PPFIBP2 mRNA (PMID 27188386)
- [NOG protein co-treated with Phenylmercuric Acetate co-treated with dorsomorphin co-treated with 4-(5-benzo(1,3)dioxol-5-yl-4-pyridin-2-yl-1H-imidazol-2-yl)benzamide] results in increased expression of PPIB mRNA (PMID 27188386)
- [NOG protein co-treated with Phenylmercuric Acetate co-treated with dorsomorphin co-treated with 4-(5-benzo(1,3)dioxol-5-yl-4-pyridin-2-yl-1H-imidazol-2-yl)benzamide] results in increased expression of PPIC mRNA (PMID 27188386)
- [NOG protein co-treated with Phenylmercuric Acetate co-treated with dorsomorphin co-treated with 4-(5-benzo(1,3)dioxol-5-yl-4-pyridin-2-yl-1H-imidazol-2-yl)benzamide] results in increased expression of PPL mRNA (PMID 27188386)
- [NOG protein co-treated with Phenylmercuric Acetate co-treated with dorsomorphin co-treated with 4-(5-benzo(1,3)dioxol-5-yl-4-pyridin-2-yl-1H-imidazol-2-yl)benzamide] results in increased expression of PPM1D mRNA (PMID 27188386)
- [NOG protein co-treated with Phenylmercuric Acetate co-treated with dorsomorphin co-treated with 4-(5-benzo(1,3)dioxol-5-yl-4-pyridin-2-yl-1H-imidazol-2-yl)benzamide] results in increased expression of PPM1H mRNA (PMID 27188386)
- [NOG protein co-treated with Phenylmercuric Acetate co-treated with dorsomorphin co-treated with 4-(5-benzo(1,3)dioxol-5-yl-4-pyridin-2-yl-1H-imidazol-2-yl)benzamide] results in increased expression of PPM1K mRNA (PMID 27188386)
- [NOG protein co-treated with Phenylmercuric Acetate co-treated with dorsomorphin co-treated with 4-(5-benzo(1,3)dioxol-5-yl-4-pyridin-2-yl-1H-imidazol-2-yl)benzamide] results in increased expression of PPME1 mRNA (PMID 27188386)
- [NOG protein co-treated with Phenylmercuric Acetate co-treated with dorsomorphin co-treated with 4-(5-benzo(1,3)dioxol-5-yl-4-pyridin-2-yl-1H-imidazol-2-yl)benzamide] results in increased expression of PPP1R15A mRNA (PMID 27188386)
- [NOG protein co-treated with Phenylmercuric Acetate co-treated with dorsomorphin co-treated with 4-(5-benzo(1,3)dioxol-5-yl-4-pyridin-2-yl-1H-imidazol-2-yl)benzamide] results in increased expression of PPP1R3D mRNA (PMID 27188386)
- [NOG protein co-treated with Phenylmercuric Acetate co-treated with dorsomorphin co-treated with 4-(5-benzo(1,3)dioxol-5-yl-4-pyridin-2-yl-1H-imidazol-2-yl)benzamide] results in increased expression of PPP3CC mRNA (PMID 27188386)
- [NOG protein co-treated with Phenylmercuric Acetate co-treated with dorsomorphin co-treated with 4-(5-benzo(1,3)dioxol-5-yl-4-pyridin-2-yl-1H-imidazol-2-yl)benzamide] results in increased expression of PRAG1 mRNA (PMID 27188386)
- [NOG protein co-treated with Phenylmercuric Acetate co-treated with dorsomorphin co-treated with 4-(5-benzo(1,3)dioxol-5-yl-4-pyridin-2-yl-1H-imidazol-2-yl)benzamide] results in increased expression of PRDM1 mRNA (PMID 27188386)
- [NOG protein co-treated with Phenylmercuric Acetate co-treated with dorsomorphin co-treated with 4-(5-benzo(1,3)dioxol-5-yl-4-pyridin-2-yl-1H-imidazol-2-yl)benzamide] results in increased expression of PRDX1 mRNA (PMID 27188386)
- [NOG protein co-treated with Phenylmercuric Acetate co-treated with dorsomorphin co-treated with 4-(5-benzo(1,3)dioxol-5-yl-4-pyridin-2-yl-1H-imidazol-2-yl)benzamide] results in increased expression of PRICKLE1 mRNA (PMID 27188386)
- [NOG protein co-treated with Phenylmercuric Acetate co-treated with dorsomorphin co-treated with 4-(5-benzo(1,3)dioxol-5-yl-4-pyridin-2-yl-1H-imidazol-2-yl)benzamide] results in increased expression of PRICKLE2 mRNA (PMID 27188386)
- [NOG protein co-treated with Phenylmercuric Acetate co-treated with dorsomorphin co-treated with 4-(5-benzo(1,3)dioxol-5-yl-4-pyridin-2-yl-1H-imidazol-2-yl)benzamide] results in increased expression of PRKACA mRNA (PMID 27188386)
- [NOG protein co-treated with Phenylmercuric Acetate co-treated with dorsomorphin co-treated with 4-(5-benzo(1,3)dioxol-5-yl-4-pyridin-2-yl-1H-imidazol-2-yl)benzamide] results in increased expression of PRKAG2 mRNA (PMID 27188386)
- [NOG protein co-treated with Phenylmercuric Acetate co-treated with dorsomorphin co-treated with 4-(5-benzo(1,3)dioxol-5-yl-4-pyridin-2-yl-1H-imidazol-2-yl)benzamide] results in increased expression of PRKCA mRNA (PMID 27188386)
- [NOG protein co-treated with Phenylmercuric Acetate co-treated with dorsomorphin co-treated with 4-(5-benzo(1,3)dioxol-5-yl-4-pyridin-2-yl-1H-imidazol-2-yl)benzamide] results in increased expression of PRKCH mRNA (PMID 27188386)
- [NOG protein co-treated with Phenylmercuric Acetate co-treated with dorsomorphin co-treated with 4-(5-benzo(1,3)dioxol-5-yl-4-pyridin-2-yl-1H-imidazol-2-yl)benzamide] results in increased expression of PRKXP1 mRNA (PMID 27188386)
- [NOG protein co-treated with Phenylmercuric Acetate co-treated with dorsomorphin co-treated with 4-(5-benzo(1,3)dioxol-5-yl-4-pyridin-2-yl-1H-imidazol-2-yl)benzamide] results in increased expression of PRNP mRNA (PMID 27188386)
- [NOG protein co-treated with Phenylmercuric Acetate co-treated with dorsomorphin co-treated with 4-(5-benzo(1,3)dioxol-5-yl-4-pyridin-2-yl-1H-imidazol-2-yl)benzamide] results in increased expression of PROC mRNA (PMID 27188386)
- [NOG protein co-treated with Phenylmercuric Acetate co-treated with dorsomorphin co-treated with 4-(5-benzo(1,3)dioxol-5-yl-4-pyridin-2-yl-1H-imidazol-2-yl)benzamide] results in increased expression of PROM1 mRNA (PMID 27188386)
- [NOG protein co-treated with Phenylmercuric Acetate co-treated with dorsomorphin co-treated with 4-(5-benzo(1,3)dioxol-5-yl-4-pyridin-2-yl-1H-imidazol-2-yl)benzamide] results in increased expression of PROS1 mRNA (PMID 27188386)
- [NOG protein co-treated with Phenylmercuric Acetate co-treated with dorsomorphin co-treated with 4-(5-benzo(1,3)dioxol-5-yl-4-pyridin-2-yl-1H-imidazol-2-yl)benzamide] results in increased expression of PROSER2 mRNA (PMID 27188386)
- [NOG protein co-treated with Phenylmercuric Acetate co-treated with dorsomorphin co-treated with 4-(5-benzo(1,3)dioxol-5-yl-4-pyridin-2-yl-1H-imidazol-2-yl)benzamide] results in increased expression of PROX1 mRNA (PMID 27188386)
- [NOG protein co-treated with Phenylmercuric Acetate co-treated with dorsomorphin co-treated with 4-(5-benzo(1,3)dioxol-5-yl-4-pyridin-2-yl-1H-imidazol-2-yl)benzamide] results in increased expression of PRPF18 mRNA (PMID 27188386)
- [NOG protein co-treated with Phenylmercuric Acetate co-treated with dorsomorphin co-treated with 4-(5-benzo(1,3)dioxol-5-yl-4-pyridin-2-yl-1H-imidazol-2-yl)benzamide] results in increased expression of PRR16 mRNA (PMID 27188386)
- [NOG protein co-treated with Phenylmercuric Acetate co-treated with dorsomorphin co-treated with 4-(5-benzo(1,3)dioxol-5-yl-4-pyridin-2-yl-1H-imidazol-2-yl)benzamide] results in increased expression of PRRG1 mRNA (PMID 27188386)
- [NOG protein co-treated with Phenylmercuric Acetate co-treated with dorsomorphin co-treated with 4-(5-benzo(1,3)dioxol-5-yl-4-pyridin-2-yl-1H-imidazol-2-yl)benzamide] results in increased expression of PRSS12 mRNA (PMID 27188386)
- [NOG protein co-treated with Phenylmercuric Acetate co-treated with dorsomorphin co-treated with 4-(5-benzo(1,3)dioxol-5-yl-4-pyridin-2-yl-1H-imidazol-2-yl)benzamide] results in increased expression of PRSS2 mRNA (PMID 27188386)
- [NOG protein co-treated with Phenylmercuric Acetate co-treated with dorsomorphin co-treated with 4-(5-benzo(1,3)dioxol-5-yl-4-pyridin-2-yl-1H-imidazol-2-yl)benzamide] results in increased expression of PRSS8 mRNA (PMID 27188386)
- [NOG protein co-treated with Phenylmercuric Acetate co-treated with dorsomorphin co-treated with 4-(5-benzo(1,3)dioxol-5-yl-4-pyridin-2-yl-1H-imidazol-2-yl)benzamide] results in increased expression of PSMD7 mRNA (PMID 27188386)
- [NOG protein co-treated with Phenylmercuric Acetate co-treated with dorsomorphin co-treated with 4-(5-benzo(1,3)dioxol-5-yl-4-pyridin-2-yl-1H-imidazol-2-yl)benzamide] results in increased expression of PSME4 mRNA (PMID 27188386)
- [NOG protein co-treated with Phenylmercuric Acetate co-treated with dorsomorphin co-treated with 4-(5-benzo(1,3)dioxol-5-yl-4-pyridin-2-yl-1H-imidazol-2-yl)benzamide] results in increased expression of PSMG4 mRNA (PMID 27188386)
- [NOG protein co-treated with Phenylmercuric Acetate co-treated with dorsomorphin co-treated with 4-(5-benzo(1,3)dioxol-5-yl-4-pyridin-2-yl-1H-imidazol-2-yl)benzamide] results in increased expression of PSTPIP2 mRNA (PMID 27188386)
- [NOG protein co-treated with Phenylmercuric Acetate co-treated with dorsomorphin co-treated with 4-(5-benzo(1,3)dioxol-5-yl-4-pyridin-2-yl-1H-imidazol-2-yl)benzamide] results in increased expression of PTAR1 mRNA (PMID 27188386)
- [NOG protein co-treated with Phenylmercuric Acetate co-treated with dorsomorphin co-treated with 4-(5-benzo(1,3)dioxol-5-yl-4-pyridin-2-yl-1H-imidazol-2-yl)benzamide] results in increased expression of PTCHD4 mRNA (PMID 27188386)
- [NOG protein co-treated with Phenylmercuric Acetate co-treated with dorsomorphin co-treated with 4-(5-benzo(1,3)dioxol-5-yl-4-pyridin-2-yl-1H-imidazol-2-yl)benzamide] results in increased expression of PTGER4 mRNA (PMID 27188386)
- [NOG protein co-treated with Phenylmercuric Acetate co-treated with dorsomorphin co-treated with 4-(5-benzo(1,3)dioxol-5-yl-4-pyridin-2-yl-1H-imidazol-2-yl)benzamide] results in increased expression of PTGR1 mRNA (PMID 27188386)
- [NOG protein co-treated with Phenylmercuric Acetate co-treated with dorsomorphin co-treated with 4-(5-benzo(1,3)dioxol-5-yl-4-pyridin-2-yl-1H-imidazol-2-yl)benzamide] results in increased expression of PTPRE mRNA (PMID 27188386)
- [NOG protein co-treated with Phenylmercuric Acetate co-treated with dorsomorphin co-treated with 4-(5-benzo(1,3)dioxol-5-yl-4-pyridin-2-yl-1H-imidazol-2-yl)benzamide] results in increased expression of PTPRM mRNA (PMID 27188386)
- [NOG protein co-treated with Phenylmercuric Acetate co-treated with dorsomorphin co-treated with 4-(5-benzo(1,3)dioxol-5-yl-4-pyridin-2-yl-1H-imidazol-2-yl)benzamide] results in increased expression of PVT1 mRNA (PMID 27188386)
- [NOG protein co-treated with Phenylmercuric Acetate co-treated with dorsomorphin co-treated with 4-(5-benzo(1,3)dioxol-5-yl-4-pyridin-2-yl-1H-imidazol-2-yl)benzamide] results in increased expression of PWWP2B mRNA (PMID 27188386)
- [NOG protein co-treated with Phenylmercuric Acetate co-treated with dorsomorphin co-treated with 4-(5-benzo(1,3)dioxol-5-yl-4-pyridin-2-yl-1H-imidazol-2-yl)benzamide] results in increased expression of PWWP3B mRNA (PMID 27188386)
- [NOG protein co-treated with Phenylmercuric Acetate co-treated with dorsomorphin co-treated with 4-(5-benzo(1,3)dioxol-5-yl-4-pyridin-2-yl-1H-imidazol-2-yl)benzamide] results in increased expression of PXDC1 mRNA (PMID 27188386)
